Pathway figure: RIPK3-mediated necroptotic pathway
Paper: RIPK3 signaling and its role in the pathogenesis of cancers. Shanhui Liu, et al. Cell Mol Life Sci. ;78(23):7199-7217. PMC9044760, F2
Automatic matches of the figure's words to Homo sapiens gene names (unchecked): FAS, TRADD, TRAF2, FADD, MLKL

Caption: TNF family members stimulate RIPK3 activation through inducing RIPK1 activation and RIPK1-RIPK3 interaction, whereas bacterial and viral infections activate RIPK3 through stimulating either TLR3/4 signal-triggered TRIF-RIPK3 interaction or pathogen DNA/RNA-triggered ZBP1-RIPK3 interaction. Upon TNFα stimulation, RIPK3-mediated necroptosis can be experimentally induced by Smac-mimetic + Caspase 8 inhibitor combination treatment. Smac-mimetic treatment releases RIPK1 from complex I and promotes the formation of complex II. Caspase 8 inhibitor treatment enhances RIP-mediated necroptosis by preventing the degradation of RIPK1 and RIPK3. C8 and C10 represent caspase 8 and caspase 10, respectively. ER: Endoplasmic reticulum.
